Principal cell death pathways involved in intervertebral disc (IVD) degeneration
Molecular mechanisms of cell death in intervertebral disc degeneration (Review). FAN ZHANG, et al. Int J Mol Med. 2016 Jun;37(6):1439-1448. PMC4866972, Figure 3

Principal cell death pathways involved in intervertebral disc (IVD) degeneration. With aging, IVDs suffer nutrient deprivation and multiple stresses, and undergo cell death, which eventually results in degeneration. Cells undergo apoptosis through both intrinsic and extrinsic pathways. The leakage of cytochrome c from the mitochondria, the activation of crosstalk between caspase-8 and BH3 interacting domain death agonist (Bid)-tBid, the important downstream molecules of caspase-9 such as inhibitor of apoptosis protein (IAP), second mitochondria-derived activator of caspase (Smac/DIABLO) and the upstream regulators of mitochondrial maintenance such as Bax and B-cell lymphoma-2 (Bcl-2), play critical roles in IVD degeneration (,). Two main autophagic pathways, including signaling via AMP-activated protein kinase (AMPK) to inhibit mTOR activity and the HIF-BINP3-beclin-1 pathway, are also induced during IVD degeneration. BINP3, BCL2/adenovirus E1B 19 kDa protein-interacting protein 3; TSC1/2, tuberous sclerosis proteins 1 and 2; HIF, hypoxia-inducible factor.

Text mining of the figure suggests these Homo sapiens genes: BID, FADD, BNIP3, TSC2, TSC1, RHEB, DIABLO, MTOR
